A biochemical reaction

Equation:
ATP + Malonate + CoA <=> AMP + Diphosphate + Malonyl-CoA

Compounds:
* ATP (C00002, C10H16N5O13P3)
* CoA (C00010, C21H36N7O16P3S)
* Diphosphate (C00013, H4P2O7)
* AMP (C00020, C10H14N5O7P)
* Malonyl-CoA (C00083, C24H38N7O19P3S)
* Malonate (C00383, C3H4O4)

Substrate-product pairs:
* CoA / Malonyl-CoA (RC00004)
* Malonyl-CoA / Malonate (RC00014)

Pathways:
* Fatty acid biosynthesis (map00061)
* Metabolic pathways (map01100)
* Fatty acid metabolism (map01212)

The reaction described above: malonate:CoA ligase (AMP-forming)
KEGG reaction R12300

Enzymes:
* malonate---CoA ligase (EC 6.2.1.76)
* (EC 6.2.1.-)

Orthologs:
* malonyl-CoA/methylmalonyl-CoA synthetase (ACSF3, K18660): human ACSF3; Arabidopsis AAE13

References:
* Bowman CE and Wolfgang MJ. Role of the malonyl-CoA synthetase ACSF3 in mitochondrial metabolism. Adv Biol Regul 71:34-40 (2019) PMID:30201289
* Witkowski A et al. Mammalian ACSF3 protein is a malonyl-CoA synthetase that supplies the chain extender units for mitochondrial fatty acid synthesis. J Biol Chem 286:33729-36 (2011) PMID:21846720
